MNXR146680: UDPglucuronate uridine-monophosphohydrolase

Reaction: 1-phospho-alpha-D-glucuronate + UMP + 2 H(+) = UDP-alpha-D-glucuronate + H2O
Mass and charge balanced.
Compounds:
- 1-phospho-alpha-D-glucuronate (MNXM1103867; chebi:57897), C6H8O10P, charge -3, SMILES O=C([O-])[C@H]1O[C@H](OP(=O)([O-])[O-])[C@H](O)[C@@H](O)[C@@H]1O
- UMP (MNXM1104823; chebi:57865), C9H11N2O9P, charge -2, SMILES O=C1C=CN([C@@H]2O[C@H](COP(=O)([O-])[O-])[C@@H](O)[C@H]2O)C(=O)N1
- H(+) (MNXM1; mnx:PROTON), H, charge 1, SMILES [H+]
- UDP-alpha-D-glucuronate (MNXM1104890; chebi:58052), C15H19N2O18P2, charge -3, SMILES O=C1C=CN([C@@H]2O[C@H](COP(=O)([O-])OP(=O)([O-])O[C@H]3O[C@H](C(=O)[O-])[C@@H](O)[C@H](O)[C@H]3O)[C@@H](O)[C@H]2O)C(=O)N1
- H2O (WATER; mnx:WATER), H2O, charge 0, SMILES [H]O[H]
EC numbers: 3.6.1.45 (UDP-sugar diphosphatase)

The same reaction in each source database:
- BiGG UDPG1P (UDPglucuronate uridine-monophosphohydrolase): 2 H+ + UMP C9H11N2O9P + D-Glucuronate 1-phosphate = H2O H2O + UDP-D-glucuronate
- BiGG UGLCURPpp (UDP-D-glucuronate pyrophosphohydrolase (periplasm)): D-Glucuronate 1-phosphate + 2 H+ + UMP C9H11N2O9P = H2O H2O + UDP-D-glucuronate
- Rhea 29559: UDP-alpha-D-glucuronate + H2O = 1-phospho-alpha-D-glucuronate + UMP + 2 H(+)
- ModelSEED rxn09355 (UDP-D-glucuronate pyrophosphohydrolase (periplasm); UDP-D-glucuronate pyrophosphohydrolase; UGLCURPpp): H2O + UDPglucuronate = H+ + UMP + D-Glucuronate 1-phosphate
- VMH UDPG1P: Water + UDP-D-glucuronate => 2 h + UMP + D-Glucuronate 1-phosphate
